MNXR173307: 1,2-Diacyl-sn-glycerol:sterol O-acyltransferase

Reaction: 3beta-Hydroxysterol + 1,2-Diacyl-sn-glycerol = Glyceride + Steryl ester
Not balanced or not checked.
Compounds:
- 3beta-Hydroxysterol (MNXM729150; seedM:cpd01808), C17H28O, charge 0, SMILES O[C@H]1CCC2C(CCC3C4CCCC4CCC23)C1
- 1,2-Diacyl-sn-glycerol (MNXM738572; seedM:cpd19004), C5H6O5*2, charge 0, SMILES [*]C(=O)OCC(CO)OC([*])=O
- Glyceride (MNXM733610; seedM:cpd01297), C4H7O4*, charge 0, SMILES [*]C(=O)OCC(O)CO
- Steryl ester (MNXM738602; seedM:cpd11979), C18H27O2*, charge 0, SMILES [*]C(=O)OC1CCC2C(CCC3C4CCCC4CCC23)C1
EC numbers: 2.3.1.73 (diacylglycerol--sterol O-acyltransferase)

The same reaction in each source database:
- ModelSEED rxn15353 (1,2-Diacyl-sn-glycerol:sterol O-acyltransferase; R02693): 3beta-Hydroxysterol + 1,2-Diacyl-sn-glycerol = Glyceride + Steryl ester
- ModelSEED rxn39357 (1,2-Diacyl-sn-glycerol:sterol O-acyltransferase): Sterol + 1,2-Diacyl-sn-glycerol = Glyceride + Steryl ester
